# FOSL2 (FOS like 2, AP-1 transcription factor subunit)

Organism: Homo sapiens
Source: CollecTRI
Content: signed transcription factor to target gene interactions collected from curated and text-mined resources

Activated targets (37):
- IL11 (interleukin 11): CytReg; PMID 12929935, 9488674
- TGFB1 (transforming growth factor beta 1): CytReg, NTNU curated, TRRUST; PMID 10843986, 16327802, 20427335
- RGS4 (regulator of G protein signaling 4): ExTRI, NTNU curated (sign from the factor's usual mode); PMID 21367864
- LIF (LIF interleukin 6 family cytokine): NTNU curated (sign from the factor's usual mode); PMID 18548006
- TGFB3 (transforming growth factor beta 3): CytReg, NTNU curated; PMID 20427335
- BRCA1 (BRCA1 DNA repair associated): NTNU curated, TRRUST; PMID 17434164, 23339184
- MDM2 (MDM2 proto-oncogene): TRRUST; PMID 22493372
- IBSP (integrin binding sialoprotein): NTNU curated, TRRUST; PMID 18088579, 22492284, 23485603
- CEBPA (CCAAT enhancer binding protein alpha): GEREDB; PMID 15299028
- CLU (clusterin): DoRothEA-A, HTRI, TRRUST (sign from the factor's usual mode); PMID 10406964
- LEP (leptin): ExTRI, NTNU curated; PMID 22326952
- RELB (RELB proto-oncogene, NF-kB subunit): NTNU curated; PMID 15596805, 17446175
- BCL6 (BCL6 transcription repressor): TRRUST; PMID 22493372
- NOS2 (nitric oxide synthase 2): TRRUST; PMID 12788789
- TH (tyrosine hydroxylase): NTNU curated (sign from the factor's usual mode); PMID 10908602
- CYP11B1 (cytochrome P450 family 11 subfamily B member 1): NTNU curated; PMID 9746364
- IVL (involucrin): DoRothEA-A, HTRI, NTNU curated, TRRUST; PMID 10816578, 11254751
- SOX4 (SRY-box transcription factor 4): ExTRI, NTNU curated; PMID 23482931
- DBH (dopamine beta-hydroxylase): NTNU curated; PMID 10908602
- FGF2 (fibroblast growth factor 2): NTNU curated (sign from the factor's usual mode); PMID 23485603
- UGT2B15 (UDP glucuronosyltransferase family 2 member B15): DoRothEA-A, HTRI, TRRUST; PMID 19487245
- IL5 (interleukin 5): CytReg, TRRUST; PMID 10491186
- LAMA3 (laminin subunit alpha 3): NTNU curated (sign from the factor's usual mode); PMID 9651314
- SPRR1B (small proline rich protein 1B): NTNU curated (sign from the factor's usual mode); PMID 11313996
- IL2 (interleukin 2): CytReg; PMID 21832163
- TCIRG1 (T cell immune regulator 1, ATPase H+ transporting V0 subunit a3): ExTRI, NTNU curated; PMID 17419679
- GJA1 (gap junction protein alpha 1): NTNU curated; PMID 15618352
- MMP13 (matrix metallopeptidase 13): GEREDB, NTNU curated, TFactS (sign from the factor's usual mode); PMID 10779518, 16144844
- FOSL1 (FOS like 1, AP-1 transcription factor subunit): DoRothEA-A, NTNU curated, SIGNOR, TRRUST; PMID 13679379
- GCKR (glucokinase regulator): ExTRI, NTNU curated; PMID 23482931
- BGLAP (bone gamma-carboxyglutamate protein): NTNU curated (sign from the factor's usual mode); PMID 8612540
- SIGMAR1 (sigma receptor chaperone 1): GEREDB; PMID 18591217
- CEBPB (CCAAT enhancer binding protein beta): GEREDB; PMID 15299028
- ITGAX (integrin subunit alpha X): NTNU curated; PMID 22990073
- MYB (MYB proto-oncogene, transcription factor): TRRUST; PMID 22493372
- CCR4 (C-C motif chemokine receptor 4): NTNU curated, TRRUST; PMID 18071306, 22493372
- PLAUR (plasminogen activator, urokinase receptor): DoRothEA-A, HTRI, NTNU curated, TRRUST (sign from the factor's usual mode); PMID 11234878, 15040011

Repressed targets (5):
- TIMP1 (TIMP metallopeptidase inhibitor 1): NTNU curated, TRRUST; PMID 11337499
- ABCA1 (ATP binding cassette subfamily A member 1): NTNU curated; PMID 11861672, 16224068
- DIO2 (iodothyronine deiodinase 2): GEREDB; PMID 17446180
- IL6 (interleukin 6): CytReg; PMID 10037779
- PPARG (peroxisome proliferator activated receptor gamma): NTNU curated; PMID 24464219
